A human disease entry

[Genes]
  KRT10 (keratin 10)

[Pathways]
  Cornified envelope formation (hsa04382)

[Networks]
  Cornified envelope formation (nt06545)

This disease is Ichthyosis with confetti.
KEGG disease H00738
Also called: Congenital reticular ichthyosiform erythroderma; Ichthyosis variegata
Category: Congenital malformation

Ichthyosis with confetti (IWC) is a rare and severe skin disease characterized by erythroderma, prominent scaling, and palmoplantar keratoderma. Patients develop numerous pale confetti-like white patches on red skin.

[Classification]
  Human diseases in ICD-11 classification > 14 Diseases of the skin > Genetic or developmental disorders affecting the skin > EC20  Genetic disorders of keratinisation
  Pathway-based classification of diseases > Cellular processes > nt06545  Cornified envelope formation

[Cross-references]
  ICD-11: EC20.0Y
  OMIM: 609165

[References]
  Choate KA et al. Mitotic recombination in patients with ichthyosis causes reversion of dominant mutations in KRT10. Science 330:94-7 (2010) doi:10.1126/science.1192280
  Burger B et al. Description of the natural course and clinical manifestations of ichthyosis with confetti caused by a novel KRT10 mutation. Br J Dermatol 166:434-9 (2012) doi:10.1111/j.1365-2133.2011.10639.x
  Corden LD and McLean WH. Human keratin diseases: hereditary fragility of specific epithelial tissues. Exp Dermatol 5:297-307 (1996) PMID:9028791
